Pathway: pyridoxal 5'-phosphate salvage
Organism: Mesorhizobium japonicum (strain LMG 29417 / CECT 9101 / MAFF 303099) (Mesorhizobium loti (strain MAFF 303099))

Class: Cofactor metabolism

Sub-pathway: pyridoxal 5'-phosphate from pyridoxamine 5'-phosphate
Step 1 of 1: Pyridoxine/pyridoxamine 5'-phosphate oxidase, gene pdxH (mll7454), UniProt Q986A0, EC 1.4.3.5
  pyridoxamine 5'-phosphate + O2 + H2O = pyridoxal 5'-phosphate + H2O2 + NH4(+) [RHEA:15817]
  pyridoxine 5'-phosphate + O2 = pyridoxal 5'-phosphate + H2O2 [RHEA:15149]
  Cofactors: FMN
  Function: Catalyzes the oxidation of either pyridoxine 5'-phosphate (PNP) or pyridoxamine 5'-phosphate (PMP) into pyridoxal 5'-phosphate (PLP).
  Evidence for the pathway: by sequence model

Sub-pathway: pyridoxal 5'-phosphate from pyridoxine 5'-phosphate
Step 1 of 1: Pyridoxine/pyridoxamine 5'-phosphate oxidase, gene pdxH (mll7454), UniProt Q986A0, EC 1.4.3.5
  pyridoxamine 5'-phosphate + O2 + H2O = pyridoxal 5'-phosphate + H2O2 + NH4(+) [RHEA:15817]
  pyridoxine 5'-phosphate + O2 = pyridoxal 5'-phosphate + H2O2 [RHEA:15149]
  Cofactors: FMN
  Function: Catalyzes the oxidation of either pyridoxine 5'-phosphate (PNP) or pyridoxamine 5'-phosphate (PMP) into pyridoxal 5'-phosphate (PLP).
  Evidence for the pathway: by sequence model
